Candidate Homo sapiens genes, from OCR of the figure and alias matching: CDK6, CDK4, CDK7, FAS, MTOR, BRCA1, CDK1, CDK2, CDK9, SSB, FDXR, KIT, MYC, CDK12

Caption: The mechanism of CDK relevant synthetic lethality. a) The inhibition of CDK1/2/9 in cancer cells with MYC amplification can induce the apoptosis pathway and lead to synthetic lethality. Meanwhile, there are some synergistic strategies based on the synthetic lethality, such as CDK7 inhibitors plus 5-FU/Nutlin-3 in P53-wildtype cells, and CDK1 inhibitors combining with doxorubicin in P53-mutation cells. b) RAS regulates the expression of cyclin D via the MAPK and PI3K signal pathway, and it is a synthetic lethal factor in combination with CDK4/6 or with CDK1/2. c) PARPs are the proteins responsible for DNA single-strand break (SSB) repair, and BRCA1/2 are known as DNA double-strand break (DSB) homologous recombination (HR) repair factors. CDK12 inhibition can result in the BRCA-loss phenotype, which makes PARPs and CDK12 inhibitors be able to be a valid synthetic lethality anti-tumor strategy in the future.
Paper: Cyclin-dependent kinases-based synthetic lethality: Evidence, concept, and strategy. Kailin Li, et al. Acta Pharm Sin B. 2021 Sep;11(9):2738-2748. PMC8463275, F2
Pathway figure: Cyclin-dependent kinases-based synthetic lethality: Evidence, concept, and strategy
